Kinetic measurements of one enzymatic reaction
Clarkia breweri: caffeate O-methyltransferase (EC 2.1.1.68), COMT (O23760), IEMT1 (O04385). Source: Identification of specific residues involved in substrate discrimination in two plant O-methyltransferases (PMID 10415125).
  forward direction
  values for mutant 10' (L130F/C131L/M133T/N134A/Q135T), 30.0 °C: Km(Eugenol) 8e-05 M, kcat(Eugenol) 0.006 s^-1, kcat/Km(Eugenol) 7e+07 M^-1 s^-1
Ocimum basilicum: (iso)eugenol O-methyltransferase (EC 2.1.1.146), EOMT1 (Q93WU2). Source: Characterization of phenylpropene O-methyltransferases from sweet basil: facile change of substrate specificity and convergent evolution within a plant O-methyltransferase family (PMID 11884690).
  forward direction; rate law Michaelis-Menten; recombinant; pH 7, 30 °C; Vmax 4.6e-06 katal g^-1, Km(Eugenol) 3e-06 M, kcat/Km(Eugenol) 1.23e+09 M^-1 s^-1, concentration(S-Adenosyl-L-methionine) 1.5e-05 M, kcat 0.0031 s^-1
  forward direction; rate law Michaelis-Menten; recombinant; pH 7, 30 °C; kcat 0.0031 s^-1, Vmax 4.6e-06 katal g^-1, concentration(Eugenol) 0.0001 M, Km(S-Adenosyl-L-methionine) 5e-06 M

Reaction: S-Adenosyl-L-methionine + Eugenol <-> S-Adenosyl-L-homocysteine + Eugenol methyl ether (SABIO-RK)